Curated chemical-gene interactions, Comparative Toxicogenomics Database
Organism: Macaca fuscata

The compound results in decreased activity of protein:
- CYP1A2 (PMID 15766918)

Compound: alpha-naphthoflavone (MeSH C011512)
